Category: End piece;Principal piece
Organism: Homo sapiens
Source: HPA subcellular, main location

Members (3):
ART3, CFAP96, CTXN3